Pathway: XMP biosynthesis via de novo pathway
Organism: Streptococcus pyogenes serotype M18 (strain MGAS8232)

Class: Purine metabolism

Sub-pathway: XMP from IMP
Step 1 of 1: Inosine-5'-monophosphate dehydrogenase, gene guaB (spyM18_2244), UniProt P68839, EC 1.1.1.205
  IMP + NAD(+) + H2O = XMP + NADH + H(+) [RHEA:11708]
  Cofactors: K(+)
  Regulation: Mycophenolic acid (MPA) is a non-competitive inhibitor that prevents formation of the closed enzyme conformation by binding to the same site as the amobile flap. In contrast, mizoribine monophosphate (MZP) is a competitive inhibitor that induces the closed conformation. MPA is a potent inhibitor of mammalian IMPDHs but a poor inhibitor of the bacterial enzymes. MZP is a more potent inhibitor of bacterial IMPDH.
  Evidence for the pathway: by sequence model
